Candidate Homo sapiens genes, from OCR of the figure and alias matching: MLKL, CCNA2, CCNB1, CDK1

Caption: Schematic representation of alleviation prostate cancer progression via overexpresion of RIP3. We have initially confirmed that RIP3 plays an important tumor suppressive role in prostate cancer. Overexpression of RIP3 increases phosphorylation of MLKL, which resulting in oligomerization of MLKL. Then MLKL oligomers insert into cell membranes to disrupt the intracellular membrane integrity to lead necroptotic death. Furthermore, RIP3 reduces the expression of cyclin A2, cyclin B1, and CDK1/CDC2, which regulate the conversion of G2 to M phage to lead cell cycle arrest. Thus, RIP3 controls the progression of prostate cancer by blocking cell cycle and promoting necroptosis.
Paper: Up-Regulation of RIP3 Alleviates Prostate Cancer Progression by Activation of RIP3/MLKL Signaling Pathway and Induction of Necroptosis. Ke-jie Wang, et al. Front Oncol. 2020;10:1720. PMC7480187, F7
Pathway figure: Alleviation prostate cancer progression via overexpresion of RIP3
